Organism: Candida albicans (strain SC5314 / ATCC MYA-2876) (Yeast)

Sub-pathway: alpha-D-glucosamine 6-phosphate from D-fructose 6-phosphate
Step 1 of 1: Glutamine--fructose-6-phosphate aminotransferase [isomerizing], gene GFA1 (CAALFM_C302280CA), UniProt P53704, EC 2.6.1.16
  D-fructose 6-phosphate + L-glutamine = D-glucosamine 6-phosphate + L-glutamate [RHEA:13237]
  Function: Involved in amino sugar synthesis (formation of chitin, supplies the amino sugars of asparagine-linked oligosaccharides of glycoproteins).

Pathway: UDP-N-acetyl-alpha-D-glucosamine biosynthesis (nucleotide-sugar biosynthesis) in Candida albicans (strain SC5314 / ATCC MYA-2876) (Yeast).
